Type: synthetic organic

Targets:
1. NLRP3 [NLRP3] (inhibitor, binding; pKd 7.0; human; PMID 40892070)
2. NLRP3 [NLRP3] (inhibitor, inhibition; pIC50 7.2; human; PMID 40892070)

Ligand: BAL-0028